One subsystem of iEKO11_1354, a genome-scale metabolic model of Escherichia coli KO11FL: 10 reactions and 9 genes.

1. Phosphoribosylpyrophosphate synthetase, EC 2.7.6.1
   ATP + Alpha-D-Ribose 5-phosphate <-> AMP + H+ + 5-Phospho-alpha-D-ribose 1-diphosphate  (cytosol)
   Genes: EKO11_2647

2. ATP phosphoribosyltransferase, EC 2.4.2.17
   ATP + 5-Phospho-alpha-D-ribose 1-diphosphate -> Diphosphate + 1-(5-Phosphoribosyl)-ATP  (cytosol)
   Genes: EKO11_1775

3. Phosphoribosyl-ATP pyrophosphatase, EC 3.6.1.31
   H2O + 1-(5-Phosphoribosyl)-ATP -> H+ + Diphosphate + 1-(5-Phosphoribosyl)-AMP  (cytosol)
   Genes: EKO11_1768

4. Phosphoribosyl-AMP cyclohydrolase, EC 3.5.4.19
   H2O + 1-(5-Phosphoribosyl)-AMP -> 1-(5-Phosphoribosyl)-5-[(5-phosphoribosylamino)methylideneamino]imidazole-4-carboxamide  (cytosol)
   Genes: EKO11_1768

5. 1-(5-phosphoribosyl)-5-[(5-phosphoribosylamino)methylideneamino)imidazole-4-carboxamide isomerase, EC 5.3.1.16
   1-(5-Phosphoribosyl)-5-[(5-phosphoribosylamino)methylideneamino]imidazole-4-carboxamide <-> 5-[(5-phospho-1-deoxyribulos-1-ylamino)methylideneamino]-1-(5-phosphoribosyl)imidazole-4-carboxamide  (cytosol)
   Genes: EKO11_1770

6. Imidazole-glycerol-3-phosphate synthase, EC 4.1.3.-, 2.4.2.-
   L-Glutamine + 5-[(5-phospho-1-deoxyribulos-1-ylamino)methylideneamino]-1-(5-phosphoribosyl)imidazole-4-carboxamide -> 5-Amino-1-(5-Phospho-D-ribosyl)imidazole-4-carboxamide + D-erythro-1-(Imidazol-4-yl)glycerol 3-phosphate + L-Glutamate + H+  (cytosol)
   Genes: EKO11_1771 and EKO11_1769

7. Imidazoleglycerol-phosphate dehydratase, EC 4.2.1.19
   D-erythro-1-(Imidazol-4-yl)glycerol 3-phosphate -> H2O + 3-(Imidazol-4-yl)-2-oxopropyl phosphate  (cytosol)
   Genes: EKO11_1772

8. Histidinol-phosphate transaminase, EC 2.6.1.9
   L-Glutamate + 3-(Imidazol-4-yl)-2-oxopropyl phosphate -> 2-Oxoglutarate + L-Histidinol phosphate  (cytosol)
   Genes: EKO11_1773

9. Histidinol-phosphatase, EC 3.1.3.15
   H2O + L-Histidinol phosphate -> L-Histidinol + Phosphate  (cytosol)
   Genes: EKO11_1772

10. Histidinol dehydrogenase, EC 1.1.1.23
   H2O + L-Histidinol + 2 NAD+ -> 3 H+ + L-Histidine + 2 NADH  (cytosol)
   Genes: EKO11_1774

Subsystem: Histidine Metabolism